A KEGG ortholog group

Reactions catalysed
Retinoate + [Reduced NADPH---hemoprotein reductase] + Oxygen <=> all-trans-18-Hydroxyretinoic acid + [Oxidized NADPH---hemoprotein reductase] + H2O (R08390)
Retinoate + [Reduced NADPH---hemoprotein reductase] + Oxygen <=> all-trans-4-Hydroxyretinoic acid + [Oxidized NADPH---hemoprotein reductase] + H2O (R08392)

Pathways
Retinol metabolism (map00830)
Metabolic pathways (map01100)

Diseases
Focal facial dermal dysplasia (H02083)

Functional classification
KEGG Orthology (KO) > Brite Hierarchies > Protein families: metabolism > Cytochrome P450
Cytochrome P450 > Cytochrome P450, animal type > CYP26 family

The ortholog described above: cytochrome P450 family 26 subfamily C
KEGG ortholog K12665
Symbol: CYP26C
EC: 1.14.14.-

Genes in model organisms
Homo sapiens (human): CYP26C1
Mus musculus (house mouse): Cyp26c1
Rattus norvegicus (rat): Cyp26c1
Danio rerio (zebrafish): cyp26c1

References
Taimi M et al. A novel human cytochrome P450, CYP26C1, involved in metabolism of 9-cis and all-trans isomers of retinoic acid. J Biol Chem 279:77-85 (2004) PMID:14532297 [CYP26C1]
Zhong G et al. CYP26C1 Is a Hydroxylase of Multiple Active Retinoids and Interacts with Cellular Retinoic Acid Binding Proteins. Mol Pharmacol 93:489-503 (2018) doi:10.1124/mol.117.111039
